Reaction: H2O + N-[(R)-3-Hydroxybutyryl]-L-glutamyl-2,3-diaminopropionyl-D-leucyl-L-valyl-L-aspartyl-D-leucyl-L-leucyl-N-acetylcysteamine thioester <-> N-Acetylcysteamine + N-[(R)-3-Hydroxybutyryl]-L-glutamyl-2,3-diaminopropionyl-D-leucyl-L-valyl-L-aspartyl-D-leucyl-L-leucine (SABIO-RK)